lipid A-core (cpd40124) in ModelSEED biochemistry

formula C162H282N2O89P4, charge -10; SMILES CCCCCCCCCCCCCC(=O)O[C@H](CCCCCCCCCCC)CC(=O)O[C@@H]1[C@@H](NC(=O)C[C@@H](CCCCCCCCCCC)OC(=O)CCCCCCCCCCC)[C@H](OC[C@H]2O[C@H](OP(=O)([O-])[O-])[C@H](NC(=O)C[C@H](O)CCCCCCCCCCC)[C@@H](OC(=O)C[C@H](O)CCCCCCCCCCC)[C@@H]2O)O[C@H](CO[C@]2(C(=O)[O-])C[C@@H](O[C@]3(C(=O)[O-])C[C@@H](O)[C@@H](O)[C@@H]([C@H](O)CO)O3)[C@@H](O[C@H]3O[C@H]([C@@H](O)CO)[C@@H](OP(=O)([O-])[O-])[C@H](O[C@H]4O[C@H]([C@@H](O)CO[C@H]5O[C@H]([C@@H](O)CO)[C@@H](O)[C@H](O)[C@@H]5O)[C@@H](OP(=O)([O-])[O-])[C@H](O[C@H]5O[C@H](CO[C@H]6O[C@H](CO)[C@H](O)[C@H](O)[C@H]6O)[C@@H](O)[C@H](O[C@H]6O[C@H](CO)[C@@H](O)[C@H](O)[C@H]6O[C@H]6O[C@H](CO[C@H]7O[C@H]([C@@H](O)CO)[C@@H](O)[C@H](O)[C@@H]7O)[C@@H](O)[C@H](O)[C@H]6O)[C@H]5O)[C@@H]4O)[C@@H]3O)[C@@H]([C@H](O)CO)O2)[C@H]1OP(=O)([O-])[O-]; InChIKey CEMLXOTXCUORFY-GRKFJNPXSA-D

ChEBI 62004

Formed in:
- ADP-L-glycero-D-manno-heptose + alpha-D-Glc-(1->2)-alpha-D-Glc-(1->3)-[alpha-D-Gal-(1->6)]-alpha-D-Glc-(1->3)-[L-alpha-D-Hep-(1->7)]-4-O-PO3(2-)-L-alpha-D-Hep-(1->3)-4-O-PO3(2-)-L-alpha-D-Hep-(1->5)-[alpha-Kdo-(2->4)]-alpha-Kdo-(2->6)-lipid A => ADP + H+ + lipid A-core (rxn49924)
- H2O [inside] + ATP [inside] + lipid A-core [inside] => ADP [inside] + Phosphate [inside] + H+ [inside] + lipid A-core [outside] (rxn50365)